MNXR100396: GP1c (homo sapiens) exchange

Reaction: GP1c (homo sapiens) [side 1] = GP1c (homo sapiens) [side 2]
Mass and charge balanced. Transport between compartments.

The same reaction in each source database:
- BiGG EX_gp1c_hs_e (GP1c (homo sapiens) exchange): GP1c (homo sapiens) [model boundary] = GP1c (homo sapiens) [extracellular]
- BiGG GP1Cte (Gp1c hs transport): GP1c (homo sapiens) [extracellular] = GP1c (homo sapiens) [cytosol]
- BiGG GP1Ctg (Gp1c hs intracellular transport): GP1c (homo sapiens) [Golgi] = GP1c (homo sapiens) [cytosol]
